The Valinomycin Carrier (Valinomycin) Family (TC 2.B.1)

Transporter Classification Database family. Class 2: Electrochemical Potential-driven Transporters; subclass 2.B: Nonribosomally synthesized porters.

Valinomycin is an ionophoric antibiotic that functions as a carrier to shuttle K+ across a biological membrane, down its electrochemical gradient, thereby eliminating the membrane potential and the K+ concentration gradient. It is synthesized by Streptomyces fulrissimus and contains in sequence: D-valine, L-lactate, L-valine, and D-hydroxy isovalerate repeated three times. It is extremely selective for K+ and renders both artificial and biological membranes permeable to this cation. The valinomycin-K+ complex shields the hydrophilic groups of valinomycin on the interior of the complex when K+ is bound and leaves the hydrophobic rich chains on the external surface exposed to the membrane phospholipid side chains. Hydroxylated analogues of valinomycin are also potassium transporters with different energetics; The presence of the hydroxyl group at three different positions is of importance because they pave the way for subsequent chemical modifications and the synthesis of new antiviral agents with reduced intrinsic toxicity (Sessa et al. 2023). Valinomycin and monensin enhance the antibacterial activity of fluoride (Dias et al. 2023).

Valinomycin and cereulide have similar chemical structure and properties but different toxic effects. Emetic poisoning is induced by cereulide but not by valinomycin, but both are potassium-specific ionophores that affect mitochondrial function. Both compounds cause a potassium-dependent drop in the transmembrane inner membrane potential due to the uptake of K+ as positively charged ionophore complexes. Valinomycin is more potent than cereulide at high K+ (>80 mM), whereas cereulide is active at <1 mM. With cereulide, there is a substantial lag, while valinomycin acts without lag. Both ionophores induce mitochondrial swelling in the presence of K+. These toxins strongly inhibited respiration at the level of complex IV when used at higher concentrations than that used for detection of ionophoretic transport of K+.This explains the higher toxicity of cereulide at low concentrations with the positively charged potassium complex being accumulated in the cell by transport through the plasma membrane driven by the membrane potential (Teplova et al. 2006).

The generalized reaction normally catalyzed by valinomycin is:

K+ (out) K+ (in).

That for anionophoric valinomycin derivatives is:

anion (out) ⇌ anion (in).

Berezin 2015 used theory and modeling to investigate K+ valinomycin (Vln) carrier as a classical anionophore. This author discussed formation of the ion pair Vln:K+ or Vln:Cl- versus encapsulation of the anion into a Vln:Cl- complex as two alternative mechanisms that could account for high anionophoretic activity of the cyclic peptide (Riddell and Zhou 1994). Constructing kinetic models helped distinguish between the two (Berezin 2015).